Reaction: Histidyl-Methionyl-Glutamine [side 1] = Histidyl-Methionyl-Glutamine [side 2]
Mass and charge balanced. Transport between compartments.
Compounds:
- Histidyl-Methionyl-Glutamine (MNXM744748; biggM:hismetgln), C16H26N6O5S, charge 0, SMILES CSCC[C@H](NC(=O)[C@H](N)CC1=CNC=N1)C(=O)N[C@H](CCC(N)=O)C(=O)O

The same reaction in each source database:
- BiGG: Histidyl-Methionyl-Glutamine [model boundary] = Histidyl-Methionyl-Glutamine [extracellular]

Names: Exchange of HisMetGln

Source identifiers: BiGG EX_hismetgln_e
MetaNetX MNXR156839
